Curated chemical-gene interactions, Comparative Toxicogenomics Database
Organism: Homo sapiens

Effects on cell and tissue processes:
- the compound inhibits the reaction [Hydrogen Peroxide results in increased cell death], in Retina, Epithelial Cells, Tumor Cells, Cultured (PMID 18835041)

Compound: (isonicotinic acid (2-(4,4,5,5-tetramethyl-(1,3,2)dioxaborolan-2-yl)benzylidene)hydrazide) (MeSH C541518)
